# Mycophenolate mofetil
KEGG compound C07908
Also called: RS 61443

Properties
  Formula: C23H31NO7
  Exact mass: 433.2101
  Mol weight: 433.49

Classification
  Prodrugs [br08324.html]

Comment
  Same as: D00752

Cross-references
  CAS: 128794-94-5
  PubChem: 10110
  ChEBI: 8764
  J-GLOBAL: J378.713C
